MNXR179944: Bc29

Reaction: beta-D-fructose (MNXM1364098) = C02336_biomass (MNXM496880)
Not balanced or not checked.
Compounds:
- beta-D-fructose (MNXM1364098; chebi:28645), C6H12O6, charge 0, SMILES OC[C@H]1O[C@](O)(CO)[C@@H](O)[C@@H]1O
- C02336_biomass (MNXM496880; seedM:cpd29897)

The same reaction in each source database:
- ModelSEED rxn31629 (Bc29): beta-D-Fructose = C02336_biomass
